# Hsp90-cdc-37-pph-5 phosphatase complex
Organism: Caenorhabditis elegans
Complex Portal accession: CPX-3983
Also called: daf-21-cdc-37-pph-5 complex; CeHsp90-PPH-5 complex; Hsp90/daf-21-cdc-37-pph-5 complex
Assembly: Heteropentamer

Serine-threonine phosphatase complex that most likely dephosphorylates a myriad of proteins involved in different signaling pathways. The complex may also act as a chaperone complex that is required for the proper folding, maturation and stabilization of target protein. Implicated in wide ranging cellular processes, including apoptosis, differentiation, DNA damage response, cell survival, regulation of ion channels or circadian rhythms, in response to steroid and thyroid hormones, calcium, fatty acids, TGF-beta as well as oxidative and genotoxic stresses. Dephosphorylates cdc-37-Ser14 within the complex. pph-5 resides in an autoinhibited state, in which its TPR domain interacts with the catalytic region and prevents substrate access to the catalytic pocket. Binding of pph-5 to daf-21/Hsp90 releases the autoinhibition of pph-5 to promote phosphatase activity of the complex.

Properties: Cdc-37 binds its target proteins via its N-terminus and the daf-21/Hsp90 subunit via its central domain. Binding of cdc-37 to daf-21/Hsp90 blocks the ATP binding site on daf-21/Hsp90.

Gene Ontology: phosphoprotein phosphatase activity (GO:0004721); protein serine/threonine phosphatase complex (GO:0008287); chaperone complex (GO:0101031); protein kinase regulator activity (GO:0019887)

Components:
1. cdc-37 (Probable Hsp90 co-chaperone cdc37, UniProt O02108), 1 copy
2. hsp-90 (Heat shock protein 90, UniProt Q18688), 2 copies
3. pph-5 (Serine/threonine-protein phosphatase 5, UniProt Q9NES8), 2 copies

EC: 3.1.3.16
Evidence: biological system reconstruction evidence based on inference from background scientific knowledge used in manual assertion (ECO:0005547)
References: PMID 26593036, PMID 20880838